ATH1 (SGD:S000006230)
Organism: Saccharomyces cerevisiae S288C
Type: Gene Ontology causal activity model

Annotated activities:
- ATH1 has alpha,alpha-trehalase activity [mutant phenotype: PMID 7502577]
- ATH1 acts in trehalose catabolic process [direct assay: PMID 8764988]
Other statements:
- ATH1 (located in cell wall-bounded periplasmic space) [direct assay: PMID 15128531]
- ATH1 (located in fungal-type cell wall) [direct assay: PMID 15128531]
- ATH1 (located in fungal-type vacuole) [mutant phenotype: PMID 7502577]